MNXR166998: reaction in the MetaNetX namespace

Reaction: a fatty acyl-CoA + 15-methylhexadecasphing-4-enine = CoA + an N-acyl-15-methylhexadecasphing-4-enine
Not balanced or not checked.
Compounds:
- a fatty acyl-CoA (MNXM1371183; chebi:77636), C22H31N7O17P3S*, charge -4, SMILES [*]C(=O)SCCNC(=O)CCNC(=O)[C@H](O)C(C)(C)COP(=O)([O-])OP(=O)([O-])OC[C@H]1O[C@@H](N2C=NC3=C2N=CN=C3N)[C@H](O)[C@@H]1OP(=O)([O-])[O-]
- 15-methylhexadecasphing-4-enine (MNXM57784; chebi:70771), C17H36NO2, charge 1, SMILES CC(C)CCCCCCCCC/C=C/[C@@H](O)[C@@H]([NH3+])CO
- CoA (MNXM727276; chebi:57287), C21H32N7O16P3S, charge -4, SMILES CC(C)(COP(=O)([O-])OP(=O)([O-])OC[C@H]1O[C@@H](N2C=NC3=C2N=CN=C3N)[C@H](O)[C@@H]1OP(=O)([O-])[O-])[C@@H](O)C(=O)NCCC(=O)NCCS
- an N-acyl-15-methylhexadecasphing-4-enine (MNXM97012; chebi:70846), C18H34NO3*, charge 0, SMILES [*]C(=O)N[C@@H](CO)[C@H](O)/C=C/CCCCCCCCCC(C)C

The same reaction in each source database:
- Rhea 34731: 15-methylhexadecasphing-4-enine + a fatty acyl-CoA = an N-acyl-15-methylhexadecasphing-4-enine + CoA + H(+)
